MNXR130389: L-glutamate gamma-semialdehyde dehydrogenase

Reaction: NADH (MNXM10) + 2 H(+) (MNXM1) + hexanedioate (MNXM2800) = 6-oxohexanoate (MNXM831) + NAD(+) (MNXM8) + H2O (WATER)
Mass and charge balanced.
Compounds:
- NADH (MNXM10; chebi:57945), C21H27N7O14P2, charge -2, SMILES NC(=O)C1=CN([C@@H]2O[C@H](COP(=O)([O-])OP(=O)([O-])OC[C@H]3O[C@@H](N4C=NC5=C4N=CN=C5N)[C@H](O)[C@@H]3O)[C@@H](O)[C@H]2O)C=CC1
- H(+) (MNXM1; mnx:PROTON), H, charge 1, SMILES [H+]
- hexanedioate (MNXM2800; chebi:17128), C6H8O4, charge -2, SMILES O=C([O-])CCCCC(=O)[O-]
- 6-oxohexanoate (MNXM831; chebi:18322), C6H9O3, charge -1, SMILES O=CCCCCC(=O)[O-]
- NAD(+) (MNXM8; chebi:57540), C21H26N7O14P2, charge -1, SMILES NC(=O)C1=CC=C[N+]([C@@H]2O[C@H](COP(=O)([O-])OP(=O)([O-])OC[C@H]3O[C@@H](N4C=NC5=C4N=CN=C5N)[C@H](O)[C@@H]3O)[C@@H](O)[C@H]2O)=C1
- H2O (WATER; mnx:WATER), H2O, charge 0, SMILES [H]O[H]
EC numbers: 1.2.1.88 (L-glutamate gamma-semialdehyde dehydrogenase)

The same reaction in each source database:
- SABIO-RK 11294: NAD+ + H2O + 6-Oxohexanoate = NADH + H+ + Adipate
